RHEA:82099: a ganglioside GM3 + CMP-N-acetyl-9-O-acetyl-beta-neuraminate = a ganglioside Ac-O-9-GD3 + CMP + H(+)

Left side:
- a ganglioside GM3 [α-N-acetylneuraminyl-(2→3)-β-D-galactosyl-(1→4)-β-D-glucosyl-(1↔1)-ceramide(1−)]: CHEBI:79210; formula C27H43N2O21R2, charge -1; SMILES *C(=O)N[C@@H](CO[C@@H]1O[C@H](CO)[C@@H](O[C@@H]2O[C@H](CO)[C@H](O)[C@H](O[C@]3(C(=O)[O-])C[C@H](O)[C@@H](NC(C)=O)[C@H]([C@H](O)[C@H](O)CO)O3)[C@H]2O)[C@H](O)[C@H]1O)[C@@H](*)O
- CMP-N-acetyl-9-O-acetyl-beta-neuraminate [CMP-N-β-acetyl-9-O-acetylneuraminate(2−)]: CHEBI:229947; formula C22H31N4O17P, charge -2; SMILES CC(=O)N[C@H]1[C@H]([C@H](O)[C@H](O)COC(C)=O)O[C@](OP(=O)([O-])OC[C@H]2O[C@@H](n3ccc(N)nc3=O)[C@H](O)[C@@H]2O)(C(=O)[O-])C[C@@H]1O
Right side:
- a ganglioside Ac-O-9-GD3 [α-N-acetyl-9-O-acetylneuraminosyl-(2→8)-α-N-acetylneuraminosyl-(2→3)-β-D-galactosyl-(1→4)-β-D-glucosyl-(1↔1)-ceramide(2−)]: CHEBI:230459; formula C40H61N3O30R2, charge -2; SMILES [1*][C@@H](O)[C@H](CO[C@@H]1O[C@H](CO)[C@@H](O[C@@H]2O[C@H](CO)[C@H](O)[C@H](O[C@]3(C(=O)[O-])C[C@H](O)[C@@H](NC(C)=O)[C@H]([C@H](O)[C@@H](CO)O[C@]4(C(=O)[O-])C[C@H](O)[C@@H](NC(C)=O)[C@H]([C@H](O)[C@H](O)COC(C)=O)O4)O3)[C@H]2O)[C@H](O)[C@H]1O)NC([2*])=O
- CMP [cytidine 5'-monophosphate(2−)]: CHEBI:60377; formula C9H12N3O8P, charge -2; SMILES Nc1ccn([C@@H]2O[C@H](COP(=O)([O-])[O-])[C@@H](O)[C@H]2O)c(=O)n1
- H(+) [hydron]: CHEBI:15378; formula H, charge 1; SMILES [H+]
Reaction SMILES (left to right): *C(=O)N[C@@H](CO[C@@H]1O[C@H](CO)[C@@H](O[C@@H]2O[C@H](CO)[C@H](O)[C@H](O[C@]3(C(=O)[O-])C[C@H](O)[C@@H](NC(C)=O)[C@]([H])([C@H](O)[C@H](O)CO)O3)[C@H]2O)[C@H](O)[C@H]1O)[C@@H](*)O.[H][C@@]1([C@H](O)[C@H](O)COC(C)=O)O[C@](OP(=O)([O-])OC[C@H]2O[C@@H](N3C=CC(N)=NC3=O)[C@H](O)[C@@H]2O)(C(=O)[O-])C[C@H](O)[C@H]1NC(C)=O>>[1*][C@@H](O)[C@H](CO[C@@H]1O[C@H](CO)[C@@H](O[C@@H]2O[C@H](CO)[C@H](O)[C@H](O[C@]3(C(=O)[O-])C[C@H](O)[C@@H](NC(C)=O)[C@]([H])([C@H](O)[C@@H](CO)O[C@]4(C(=O)[O-])C[C@H](O)[C@@H](NC(C)=O)[C@]([H])([C@H](O)[C@H](O)COC(C)=O)O4)O3)[C@H]2O)[C@H](O)[C@H]1O)NC([2*])=O.NC1=NC(=O)N([C@@H]2O[C@H](COP(=O)([O-])[O-])[C@@H](O)[C@H]2O)C=C1.[H+]
Status: preliminary, chemically balanced.
Comment: ST8SIA1 (Q92185) and/or ST8SIA3 (O43173) are sialyltransferases that add a sialyl residue to GM3 and produce GD3, they could also use acetylated sialyl residue as substrate and produce the acetylated GD3.
General form of 1 reaction(s):
- CMP-N-acetyl-9-O-acetyl-beta-neuraminate + a ganglioside GM3 (d18:1(4E)) = a ganglioside Ac-O-9-GD3(d18:1(4E)) + CMP + H(+) (RHEA:82119)
